Flavonoid biosynthesis

ModelSEED model template for human. Each reaction is followed by the functional roles that bring it into a model.

O2 + 2-Oxoglutarate + Resivit <=> 2 H2O + CO2 + Succinate + H+ + IdB 1027 (rxn03411; conditional)
O2 + 2-Oxoglutarate + Leucodelphinidin <=> 2 H2O + CO2 + Succinate + H+ + Ephdine (rxn03412; conditional)
NADPH + H+ + Leucodelphinidin <=> H2O + NADP + (+)-Gallocatechin (rxn04388; conditional)
  requires: leucoanthocyanidin reductase (EC 1.17.1.3)
O2 + 2-Oxoglutarate + Dihydrotricetin <=> H2O + CO2 + Succinate + H+ + Tricetin (rxn04406; conditional)
UDP-L-rhamnose + Prunin <=> UDP + H+ + Naringin (rxn04635; conditional)
O2 + 2-Oxoglutarate + Butin <=> CO2 + Succinate + Fustin (rxn07787; conditional)
NADP + Fisetinin-3,4-diol <=> NADPH + H+ + Fustin (rxn07789; conditional)
  requires: dihydrokaempferol 4-reductase (EC 1.1.1.219)
O2 + THC 4'-glucoside <=> H2O + Aureusidin 6-O-glucoside (rxn07798; conditional)
O2 + 2 PHC 4'-O-glucoside <=> 2 H2O + 2 Aureusidin 6-O-glucoside (rxn07800; conditional)
UDP-glucose + Hesperetin <=> UDP + H+ + Hesperetin 7-O-glucoside (rxn07811; conditional)
UDP-L-rhamnose + Hesperetin 7-O-glucoside <=> UDP + H+ + Neohesperidin (rxn07812; conditional)
NADPH + O2 + H+ + Garbanzol <=> H2O + NADP + Fustin (rxn07822; conditional)
O2 + 2-Oxoglutarate + Pinobanksin <=> H2O + CO2 + Succinate + H+ + Galangin (rxn07871; conditional)
2 NADP + (-)-Epicatechin <=> 2 NADPH + 3 H+ + IdB 1027 (rxn11671; conditional)
2 NADP + (-)-Epigallocatechin <=> 2 NADPH + 3 H+ + Ephdine (rxn11672; conditional)